MNXR194043: reaction in the MetaNetX namespace

Reaction: 4 oxidized [2Fe-2S]-[ferredoxin] + gibberellin A12 aldehyde + 3 H2O = 4 reduced [2Fe-2S]-[ferredoxin] + ent-kaur-16-en-19-oate + 2 O2
Not balanced or not checked.

The same reaction in each source database:
- Rhea 13921: ent-kaur-16-en-19-oate + 4 reduced [2Fe-2S]-[ferredoxin] + 2 O2 + 4 H(+) = gibberellin A12 aldehyde + 4 oxidized [2Fe-2S]-[ferredoxin] + 3 H2O
